DELE1: pathway-derived functional interactions
Reactome functional interaction network. Organism: Homo sapiens.

- DELE1 acts on [activation] EIF2S1, EIF2S2, EIF2S3.
- DELE1 is acted on by [catalysis] OMA1.
- DELE1 is functionally linked, without direction, to [same complex, shared input] EIF2AK1.
- DELE1 is inhibited by (-) [inhibition] PHB2, STOML2.